Kinetic measurements of one enzymatic reaction
Delftia sp.: erythro-3-hydroxy-L-aspartate ammonia-lyase (EC 4.3.1.20), dthadh (B2DFG5). Source: Purification, characterization and amino acid sequence of a novel enzyme, D-threo-3-hydroxyaspartate dehydratase, from Delftia sp. HT23 (PMID 20843822).
  forward direction; rate law Michaelis-Menten; pH 8; concentration(erythro-3-Hydroxy-L-aspartate) 0 to 0.005 M, kcat/Km(erythro-3-Hydroxy-L-aspartate) 5.425e+04 M^-1 s^-1, Km(erythro-3-Hydroxy-L-aspartate) 0.00016 M, kcat 8.68 s^-1

Reaction: erythro-3-Hydroxy-L-aspartate <-> NH3 + Oxaloacetate (SABIO-RK)